Kinetic measurements of one enzymatic reaction
Homo sapiens: aldehyde dehydrogenase (NAD+) (EC 1.2.1.3), ALDH2 (P05091). Source: Kinetics and Specificity of Human Liver Aldehyde Dehydrogenases toward Aliphatic, Aromatic, and Fused Polycyclic Aldehydes (PMID 8605195).
  forward direction; tissue liver; pH 9.5, 25 °C; kcat 27.67 ± 2.333 s^-1, Km(3-Pyridinecarboxaldehyde) 1.96e-06 ± 1.1e-07 M

Reaction: NAD+ + H2O + 3-Pyridinecarboxaldehyde <-> NADH + H+ + Nicotinate (SABIO-RK)